Portulacaxanthin II (cpd05472) in ModelSEED biochemistry

formula C18H17N2O7, charge -1, mass 371.0; SMILES O=C([O-])C1=C/C(=C/C=[NH+]\[C@@H](Cc2ccc(O)cc2)C(=O)[O-])C[C@@H](C(=O)[O-])[NH2+]1; InChIKey MBFJCQLVRQZZOV-MRHCINOSSA-M

Synonyms: tyrosine-betaxanthin

KEGG C08565; MetaCyc CPD-8670

Formed in:
- L-Tyrosine + Betalamic acid <=> H2O + Portulacaxanthin II (rxn15808)
- H2O + Dopaxanthin => O2 + L-Ascorbate + H+ + Portulacaxanthin II (rxn43607)
Consumed in:
- O2 + Portulacaxanthin II => H2O + Dopaxanthin quinone (rxn14330, EC 1.14.18.-)
- O2 + L-Ascorbate + H+ + Portulacaxanthin II => H2O + Dehydroascorbate + Dopaxanthin (rxn24959, EC 1.14.18.-)